# ZNF451 (zinc finger protein 451)

Organism: Homo sapiens
Source: CollecTRI
Content: signed transcription factor to target gene interactions collected from curated and text-mined resources

Repressed targets (3):
- PIAS1 (protein inhibitor of activated STAT 1): ExTRI (sign from the factor's usual mode); PMID 18656483
- SMAD2 (SMAD family member 2): GOA; PMID 24324267
- SMAD4 (SMAD family member 4): GOA; PMID 24324267
